Glutamate metabolism in an organism that the file does not name
Subsystem of OptFlux repository model iCA1273, a genome-scale metabolic model of an organism that the file does not name. It holds 2 reactions and 4 genes.

reaction | equation | compartment | EC | gene rule | PMID
GLNS: glutamine synthetase | ATP + L Glutamate + Ammonium => ADP + L Glutamine + H+ + Phosphate | cytosol | 6.3.1.2 | ECW_m4174 or ECW_m1393 | -
GLUSy: glutamate synthase NADPH | 2 Oxoglutarate + L Glutamine + H+ + Nicotinamide adenine dinucleotide phosphate reduced => 2 L Glutamate + NADP+ | cytosol | 1.4.1.13 | ECW_m3485 and ECW_m3486 | -